Possible Homo sapiens genes, matched automatically to the figure's text: MMP3, MAPK14, MAPK11, MAPK13, MAPK12, ERBB2

Caption: The EO771 phenotype and their sensitivity to tamoxifen. EO771 cells express ERβ, PR and HER2. In presence of estrogens, ERβ are translocated to the nucleus where they bind to the estrogen response elements (ERE) inducing transduction of target genes. Anti-estrogen treatments, such as tamoxifen, block this effect. On the contrary, tamoxifen induces the activation of p38 and JNK pathway, leading to apoptosis, but also increases the MMP3 level
Paper: EO771, the first luminal B mammary cancer cell line from C57BL/6 mice. Augustin Le Naour, et al. Cancer Cell Int. 2020;20:328. PMC7372867, F5
Pathway figure: EO771 phenotype and their sensitivity to tamoxifen
